Cetirizine
Cavia porcellus, Comparative Toxicogenomics Database, MeSH D017332

Interactions in context:
- Cetirizine binds to and results in decreased activity of HRH1 protein (PMID 17252940)
